Pathway figure: Forging a link between oncogenic signaling and immunosuppression in melanoma
Paper: Forging a link between oncogenic signaling and immunosuppression in melanoma. Jahan S. Khalili, et al. Oncoimmunology. 2013 Feb 1;2(2):e22745. PMC3601157, F1

Caption: Figure 1. Mechanisms of BRAFV600E-driven immunosuppression. The activation of the MAPK signaling pathway in melanoma cells by oncogenic BRAFV600E leads to the production of interleukin 1 (IL-1)α/β. Tumor-associated fibroblasts (TAFs) respond to IL-1 by upregulating an immunomodulatory transcriptional program resulting in the production of COX-2, PD-1 ligands and chemokines, as well as in the amplification of IL-1 signaling. Collectively, these factors and signaling circuitries suppress cytotoxic T lymphocyte (CTL) functions.
